rno-miR-494-5p
Rattus norvegicus, miRTarBase

Content: experimentally tested microRNA to target interactions; genes are those of the organism named

Repressed targets with strong evidence (1):
- Lrg1 (leucine-rich alpha-2-glycoprotein 1): Luciferase reporter assay, Western blotting, Microarray, Immunocytochemistry (ICC); PMID 31541797
